Role of Isovaleryl-CoA Dehydrogenase and Short Branched-Chain Acyl-CoA Dehydrogenase in the Metabolism of Valproic Acid: Implications for the Branched-Chain Amino Acid Oxidation Pathway
Role of Isovaleryl-CoA Dehydrogenase and Short Branched-Chain Acyl-CoA Dehydrogenase in the Metabolism of Valproic Acid: Implications for the Branched-Chain Amino Acid Oxidation Pathway. Paula B. M. Luís, et al. Drug Metab Dispos. 2011 Jul;39(7):1155-1160. PMC3127238, Fig. 1

Schematic representation of the catabolic pathways of the branched-chain amino acids (leucine, isoleucine, and valine) and valproic acid, highlighting the reactions of the first cycle of β-oxidation and corresponding enzymes of the initial dehydrogenation (1, IVD; 2, SBCAD; 3, IBD).

Automatic matches of the figure's words to Homo sapiens gene names (unchecked): CEACAM5, FANCB, ACADS
